MNXR121648: RXN-2948.c

Reaction: diphosphate + H(+) + AMP + (indol-3-yl)acetyl-L-glutamine = L-glutamine + (indol-3-yl)acetate + ATP
Mass and charge balanced.
EC numbers: 6.3; 6.3.-.-

The same reaction in each source database:
- MetaCyc RXN-2948: (indol-3-yl)acetate + L-glutamine + ATP => H+ + (indol-3-yl)acetyl-L-glutamine + AMP + diphosphate
- ModelSEED rxn23824 (RXN-2948.c): ATP + L-Glutamine + Indoleacetate = PPi + AMP + 2 H+ + IAA-Gln
